Heme salvage and degradation

Organism: Babesia bovis T2Bo
Source: Library of Apicomplexan Metabolic Pathways (LAMP)

Porphyrins are organic aromatic compounds composed of four pyrrole rings interconnected to each other and to the Fe2+ ion. Porphyrins are essential cofactors of many proteins including cytochrome proteins and haemoglobin and myoglobin in humans. The first step in the production of porphyrin in animals is the mitochondrial formation of delta-aminolevulinate from glycine and succinyl-CoA. In humans, this aminolevulinate is then transported to cytosol where the 4-step conversion into Coproporphyrinogen III occurs. The remaining processing of this intermediate to protoporphyrin IX and then to heme takes place in mitochondrion.
The cytochrome proteins in Plasmodium falciparum and Toxoplasma gondii require de novo synthesis of porphyrin. Although P. falciparum obtains heme from host haemoglobin digestion, it cannot utilise them for biosynthesis of its own porphyrin-containing proteins [1] and converts them to hemozoin [2]. The orthologs of the enzymes of de novo heme biosynthesis in P. falciparum and T. gondii are absent in Theileria and Babesia genomes. The only enzyme present in the gene models of Babesia bovis is aminolevulinate dehydratase, the enzyme catalysing the second step of the pathway. This enzyme is absent in Theileria genomes. B. bovis digest haemoglobin and can crystallise heme to the disposal product, hemozoin as in P. falciparum [3]. In addition, heme oxygenase enzyme present in P. falciparum and absent in T. gondii is also present in Piroplasma genomes suggesting the presence of alternative route of heme disposal.
Examples of other heme containing proteins in Babesia bovis genome

Enzymes:
- Heme oxygenase; EC Number: 1.4.99.3; Gene id: BBOV_IV009020
- Cytochrome c heme lyase; EC Number: 4.4.1.17; Gene id: BBOV_III011500
- Cytochrome c heme lyase; EC Number: 4.4.1.17; Gene id: BBOV_IV008890
- Cytochrome c; EC Number: none; Gene id: BBOV_III005520
- Guanylyl cyclase beta; EC Number: 4.6.1.2; Gene id: BBOV_I000770
- Cytochrome c1; EC Number: none; Gene id: BBOV_II002550
- Cytochrome c2 precursor; EC Number: none; Gene id: BBOV_III008130
